CTDNEP1 (CTD nuclear envelope phosphatase 1)
Homo sapiens, DEPOD

Protein substrates and sites (2):
- BMPR1A (bone morphogenetic protein receptor type 1A): (in vitro and in vivo); PMID 17141153
- LPIN1 (lipin 1): Ser-106 MYLATsPILSE (in vivo); PMID 17420445
